Organism: Tolumonas auensis (strain DSM 9187 / NBRC 110442 / TA 4)

Member: L-rhamnose mutarotase, gene rhaM (Tola_1040), UniProt C4LCV3, EC 5.1.3.32
  alpha-L-rhamnose = beta-L-rhamnose [RHEA:25584]
  Location: Cytoplasm
  Function: Involved in the anomeric conversion of L-rhamnose.
  Evidence for the pathway: by sequence model

Pathway: L-rhamnose metabolism (carbohydrate metabolism) in Tolumonas auensis (strain DSM 9187 / NBRC 110442 / TA 4).
